SM-1 compound
Homo sapiens, Comparative Toxicogenomics Database, MeSH C000619853

SM-1 compound results in increased expression of mRNA:
- BAX, PARP1 (PMID 28599477)

SM-1 compound results in decreased expression of mRNA:
- BCL2, BIRC5 (PMID 28599477)

SM-1 compound affects the localization of protein:
- CASP3 (PMID 27488460)

Interactions in context:
- [SM-1 compound co-treated with Fluorouracil] results in increased expression of BAX protein (PMID 28599477)
- SM-1 compound promotes the reaction [Fluorouracil results in increased expression of BAX mRNA] (PMID 28599477)
- [SM-1 compound co-treated with Fluorouracil] results in decreased expression of BCL2 mRNA (PMID 28599477)
- [SM-1 compound co-treated with Fluorouracil] results in decreased expression of BCL2 protein (PMID 28599477)
- SM-1 compound promotes the reaction [Fluorouracil results in decreased expression of BCL2 mRNA] (PMID 28599477)
- [SM-1 compound co-treated with Fluorouracil] results in decreased expression of BIRC5 mRNA (PMID 28599477)
- SM-1 compound inhibits the reaction [Fluorouracil results in increased expression of BIRC5 mRNA] (PMID 28599477)
- SM-1 compound promotes the reaction [Fluorouracil results in decreased expression of BIRC5 protein] (PMID 28599477)
- [SM-1 compound co-treated with Fluorouracil] results in increased cleavage of CASP3 protein (PMID 28599477)
- SM-1 compound inhibits the reaction [Zinc results in decreased activity of CASP3 protein] (PMID 27488460)
- SM-1 compound results in increased activity of and results in increased cleavage of CASP3 protein (PMID 27488460)
- [SM-1 compound co-treated with Fluorouracil] results in increased expression of PARP1 protein (PMID 28599477)
- SM-1 compound promotes the reaction [Fluorouracil results in increased expression of PARP1 mRNA] (PMID 28599477)
- [SM-1 compound co-treated with Fluorouracil] results in decreased expression of XIAP mRNA (PMID 28599477)
- SM-1 compound promotes the reaction [Fluorouracil results in decreased expression of XIAP mRNA] (PMID 28599477)

Effects on cell and tissue processes:
- benzoylcarbonyl-aspartyl-glutamyl-valyl-aspartyl-fluoromethyl ketone inhibits the reaction [SM-1 compound results in increased apoptotic process], in Lung, Cell Line, Tumor (PMID 27488460)
- benzoylcarbonyl-aspartyl-glutamyl-valyl-aspartyl-fluoromethyl ketone inhibits the reaction [SM-1 compound results in increased apoptotic process], in A549 Cells (PMID 27488460)
- benzoylcarbonyl-aspartyl-glutamyl-valyl-aspartyl-fluoromethyl ketone inhibits the reaction [SM-1 compound results in increased apoptotic process], in Liver, Cell Line, Tumor (PMID 27488460)
- benzoylcarbonyl-aspartyl-glutamyl-valyl-aspartyl-fluoromethyl ketone inhibits the reaction [SM-1 compound results in increased apoptotic process], in Hep G2 Cells (PMID 27488460)
- benzyloxycarbonyl-leucyl-glutamyl-histidyl-aspartic acid fluoromethyl ketone affects the reaction [SM-1 compound results in increased apoptotic process], in A549 Cells (PMID 27488460)
- benzyloxycarbonyl-leucyl-glutamyl-histidyl-aspartic acid fluoromethyl ketone affects the reaction [SM-1 compound results in increased apoptotic process], in Hep G2 Cells (PMID 27488460)
- SM-1 compound promotes the reaction [Fluorouracil results in increased apoptotic process], in HCT116 Cells (PMID 28599477)
- SM-1 compound promotes the reaction [Fluorouracil results in increased apoptotic process], in Colon, Cell Line, Tumor (PMID 28599477)
- SM-1 compound results in increased apoptotic process, in Lung, Cell Line, Tumor (PMID 27488460)
- SM-1 compound results in increased apoptotic process, in A549 Cells (PMID 27488460)
- SM-1 compound results in increased apoptotic process, in Hep G2 Cells (PMID 27488460)
- SM-1 compound results in increased apoptotic process, in Liver, Cell Line, Tumor (PMID 27488460)
- SM-1 compound results in increased apoptotic process, in HCT116 Cells (PMID 28599477)
- SM-1 compound results in increased apoptotic process, in Colon, Cell Line, Tumor (PMID 28599477)
- SM-1 compound results in increased cell death, in Colon, Cell Line, Tumor (PMID 27488460)
- SM-1 compound results in increased cell death, in K562 Cells (PMID 27488460)
- SM-1 compound results in increased cell death, in HeLa Cells (PMID 27488460)
- Fluorouracil promotes the reaction [SM-1 compound results in decreased cell population proliferation], in HCT116 Cells (PMID 28599477)
- Fluorouracil promotes the reaction [SM-1 compound results in decreased cell population proliferation], in Colon, Cell Line, Tumor (PMID 28599477)
- SM-1 compound promotes the reaction [Fluorouracil results in decreased cell population proliferation], in HCT116 Cells (PMID 28599477)
- SM-1 compound promotes the reaction [Fluorouracil results in decreased cell population proliferation], in Colon, Cell Line, Tumor (PMID 28599477)
- SM-1 compound results in decreased cell population proliferation, in HCT116 Cells (PMID 28599477)
- SM-1 compound results in decreased cell population proliferation, in Colon, Cell Line, Tumor (PMID 28599477)
- SM-1 compound affects regulation of mitochondrial membrane potential, in HCT116 Cells (PMID 28599477)
- SM-1 compound affects regulation of mitochondrial membrane potential, in Colon, Cell Line, Tumor (PMID 28599477)
- SM-1 compound promotes the reaction [Fluorouracil affects regulation of mitochondrial membrane potential], in Colon, Cell Line, Tumor (PMID 28599477)
- SM-1 compound promotes the reaction [Fluorouracil affects regulation of mitochondrial membrane potential], in HCT116 Cells (PMID 28599477)
